# pyridoxal phosphatase
EC 3.1.3.74
Class: Hydrolases > Acting on ester bonds > Phosphoric-monoester hydrolases
Systematic name: pyridoxal-5'-phosphate phosphohydrolase
Also called: vitamine B6 (pyridoxine) phosphatase; PLP phosphatase; vitamin B6-phosphate phosphatase; PNP phosphatase

## Reaction
  pyridoxal 5'-phosphate + H2O = pyridoxal + phosphate

## Reactions in KEGG
  Pyridoxine + Orthophosphate <=> Pyridoxine phosphate + H2O (R01911)
  Pyridoxamine + Orthophosphate <=> Pyridoxamine phosphate + H2O (R02494)
  Pyridoxal phosphate + H2O <=> Pyridoxal + Orthophosphate (R00173)

## Substrates
  pyridoxal 5'-phosphate; H2O

## Products
  pyridoxal; phosphate

## Pathways
  Vitamin B6 metabolism (map00750)
  Metabolic pathways (map01100)

## Comment
  Requires Mg2+. This enzyme is specific for phosphorylated vitamin B6 compounds: it acts not only on pyridoxal phosphate (PLP), but also on pyridoxine phosphate (PNP), pyridoxamine phosphate (PMP), 4-pyridoxic acid phosphate and 4-deoxypyridoxine phosphate. This reaction can also be carried out by EC 3.1.3.1 (alkaline phosphatase) and EC 3.1.3.2 (acid phosphatase), but these enzymes have very broad substrate specificities.

## Orthologs
  pyridoxal phosphatase (PDXP, K07758): human PDXP
  sugar-phosphatase / pyridoxal phosphatase (yigL, K28854): E. coli yigL
  pyridoxal phosphate phosphatase PHOSPHO2 (PHOSPHO2, K13248): human PHOSPHO2; Arabidopsis PEPC1, PS2, AT4G29530
  pyridoxal phosphatase (ybhA, K28853): E. coli ybhA

## History
  EC 3.1.3.74 created 2004

## References
  Fonda ML. Purification and characterization of vitamin B6-phosphate phosphatase from human erythrocytes. J Biol Chem 267:15978-83 (1992) PMID:1322411
  Fonda ML and Zhang YN. Kinetic mechanism and divalent metal activation of human erythrocyte pyridoxal phosphatase. Arch Biochem Biophys 320:345-52 (1995) PMID:7625842
  Jang YM et al. Human pyridoxal phosphatase. Molecular cloning, functional expression, and tissue distribution. J Biol Chem 278:50040-6 (2003) PMID:14522954
